L3mbtl2 (MGI:MGI:2443584)
GO-CAM causal activity model. Organism: Mus musculus.

Annotated activities:
- L3mbtl2 acts causally upstream of or within stem cell differentiation [mutant phenotype: PMID 22770845]
- L3mbtl2 acts causally upstream of or within negative regulation of gene expression [mutant phenotype: PMID 22770845]
- L3mbtl2 acts causally upstream of or within stem cell proliferation (occurs in epiblast cell) [mutant phenotype: PMID 22770845]
- L3mbtl2 acts causally upstream of or within ectoderm development (occurs in embryo ectoderm) [mutant phenotype: PMID 22770845]
- L3mbtl2 acts causally upstream of or within chromatin organization [mutant phenotype: PMID 22770845]
- L3mbtl2 has promoter-specific chromatin binding [direct assay: PMID 22770845]
- L3mbtl2 has protein binding; input Mbd3 [physical interaction: PMID 22770845]
- L3mbtl2 has protein binding; input Rbbp7 [physical interaction: PMID 22770845]
- L3mbtl2 has protein binding; input Pou5f1 [physical interaction: PMID 22770845]
- L3mbtl2 has protein binding; input Rnf2 [physical interaction: PMID 22770845]
- L3mbtl2 has protein binding; input Rybp [physical interaction: PMID 22770845]
- L3mbtl2 has protein binding; input Rbbp4 [physical interaction: PMID 22770845]
- L3mbtl2 has protein binding; input Hdac1 [physical interaction: PMID 22770845]
Other statements:
- L3mbtl2 (located in nucleus) [direct assay: PMID 14597177]